MNXR163331: Pcholpf160160tg

Reaction: Phosphatidyl choline(plasmodium,C16:0,C18:0) [side 1] = Phosphatidyl choline(plasmodium,C16:0,C18:0) [side 2]
Mass and charge balanced. Transport between compartments.

The same reaction in each source database:
- BiGG pchol_pf_16_0_18_0tg (Pcholpf160160tg): Phosphatidyl choline(plasmodium,C16:0,C18:0) [Golgi] = Phosphatidyl choline(plasmodium,C16:0,C18:0) [cytosol]
